Magnetic Nickel‐Containing Heterogeneous Catalysts for the Heck Reaction: Catalyst Design, Performance, and Sustainability
Magnetic Nickel‐Containing Heterogeneous Catalysts for the Heck Reaction: Catalyst Design, Performance, and Sustainability. Forouzan Karimi, et al. ChemistryOpen. 2026 Jun;15(6). PMC13276274, F13

Synthetic pathway toward the preparation of Ni‐MNPCD (nickel supported on β‐cyclodextrin‐functionalized magnetic nanoparticles) catalyst
